A compound

[Properties]
- Formula: C17H23NO4
- Exact mass: 305.1627
- Mol weight: 305.37

[Classification]
- Phytochemical compounds > Alkaloids > Alkaloids derived from ornithine > Tropane alkaloids

Name of this compound: Convolamine
KEGG compound C10854

[Cross-references]
- CAS: 500-56-1
- PubChem: 13037
- KNApSAcK: C00002287
- NIKKAJI: J6.189A
